Ortholog: immunoglobulin superfamily, member 2/3
KEGG ortholog K06522
Symbol: IGSF2_3, CD101

[Diseases]
* Lacrimal duct defect (H02514)

[Functional classification]
* KEGG Orthology (KO) > Brite Hierarchies > Protein families: signaling and cellular processes > Exosome
* KEGG Orthology (KO) > Brite Hierarchies > Protein families: signaling and cellular processes > CD molecules
* Exosome > Exosomal proteins > Exosomal proteins of colorectal cancer cells
* CD molecules > Proteins

[Genes in model organisms]
* Homo sapiens (human): IGSF3, CD101
* Mus musculus (house mouse): Cd101, Igsf3
* Rattus norvegicus (rat): Igsf3, Cd101
* Danio rerio (zebrafish): cd101, igsf3, igsf3l

[References]
* Ruegg CL et al. V7, a novel leukocyte surface protein that participates in T cell activation. II. Molecular cloning and characterization of the V7 gene. J Immunol 154:4434-43 (1995) PMID:7722300
* Rivas A et al. V7, a novel leukocyte surface protein that participates in T cell activation. I. Tissue distribution and functional studies. J Immunol 154:4423-33 (1995) PMID:7722299
